MNXR114888: 15-hydroxyicosatetraenoate dehydrogenase

Reaction: NAD(P) (MNXM137) + (15S)-hydroxy-(5Z,8Z,11Z,13E)-eicosatetraenoate (MNXM2059) = NAD(P)H (MNXM162231) + 15-oxo-(5Z,8Z,11Z,13E)-eicosatetraenoate (MNXM2458)
Not balanced or not checked.
Compounds:
- NAD(P) (MNXM137; metacycM:NAD-P-OR-NOP), C21H25N7O14P2*, charge -1, SMILES [*]O[C@@H]1[C@H](O)[C@@H](COP(=O)([O-])OP(=O)([O-])OC[C@H]2O[C@@H]([N+]3=CC=CC(C(N)=O)=C3)[C@H](O)[C@@H]2O)O[C@H]1N1C=NC2=C(N)N=CN=C21
- (15S)-hydroxy-(5Z,8Z,11Z,13E)-eicosatetraenoate (MNXM2059; chebi:57409), C20H31O3, charge -1, SMILES CCCCC[C@H](O)/C=C/C=C\C/C=C\C/C=C\CCCC(=O)[O-]
- NAD(P)H (MNXM162231; metacycM:NADH-P-OR-NOP), C21H26N7O14P2*, charge -2, SMILES [*]O[C@@H]1[C@H](O)[C@@H](COP(=O)([O-])OP(=O)([O-])OC[C@H]2O[C@@H](N3C=CCC(C(N)=O)=C3)[C@H](O)[C@@H]2O)O[C@H]1N1C=NC2=C1N=CN=C2N
- 15-oxo-(5Z,8Z,11Z,13E)-eicosatetraenoate (MNXM2458; chebi:57410), C20H29O3, charge -1, SMILES CCCCCC(=O)/C=C/C=C\C/C=C\C/C=C\CCCC(=O)[O-]
EC numbers: 1.1.1.232 (15-hydroxyicosatetraenoate dehydrogenase)

The same reaction in each source database:
- MetaCyc 1.1.1.232-RXN: NAD(P)+ + 15(S)-HETE => NAD(P)H + 15-oxo-ETE + H+
- ModelSEED rxn16870 (15-hydroxyicosatetraenoate dehydrogenase; (15S)-15-hydroxy-5,8,11-cis-13-trans-icosatetraenoate:NAD(P)+ 15-oxidoreductase; 1.1.1.232-RXN.c; 15-hydroxyeicosatetraenoate dehydrogenase): 15(S)-HETE + NAD-P-OR-NOP = H+ + 15-OxoETE + NADH-P-OR-NOP
